Reactions and enzymes of one metabolic pathway (part 7 of 17)
- capsanthin/capsorubin synthase (EC 5.3.99.8): violaxanthin = capsorubin
   note: natural substrates
   ids: KEGG R07320; MetaCyc RXN-7946; BRENDA BR48547
- capsanthin/capsorubin synthase (EC 5.3.99.8): antheraxanthin = capsanthin
   note: natural substrates
   ids: KEGG R07321; MetaCyc RXN-7947; BRENDA BR48548
- penicillin amidase (EC 3.5.1.11) [Bacillus subtilis subsp. subtilis str. 168 yxeI]; glutaryl-7-aminocephalosporanic-acid acylase (EC 3.5.1.93): (7R)-7-(4-carboxybutanamido)cephalosporanate + H2O = (7R)-7-aminocephalosporanate + glutarate
   note: natural substrates
   ids: KEGG R07402; MetaCyc 3.5.1.93-RXN; SABIO-RK 9513; BRENDA BR48552,BS379804
- deacetoxycephalosporin-C synthase (EC 1.14.20.1); deacetoxycephalosporin-C hydroxylase (EC 1.14.11.26): deacetoxycephalosporin C + 2-oxoglutarate + O2 = deacetylcephalosporin C + succinate + CO2
   note: natural substrates
   ids: KEGG R05229; MetaCyc 1.14.11.26-RXN; BRENDA BR48571
- 9-cis-epoxycarotenoid dioxygenase (EC 1.13.11.51) [Arabidopsis thaliana NCED2, NCED3, NCED5, NCED6, NCED9]: 9-cis-violaxanthin + O2 = 2-cis,4-trans-xanthoxin + (3S,5R,6S)-5,6-epoxy-3-hydroxy-5,6-dihydro-12'-apo-beta-caroten-12'-al
   note: natural substrates
   ids: KEGG R06953; MetaCyc RXN-7974; BRENDA BR48573
- aldehyde oxidase (EC 1.2.3.1) [Homo sapiens AOX1; Mus musculus Aox1, Aox2, Aox3, Aox4; Arabidopsis thaliana AAO4, GLOX1]; abscisic-aldehyde oxidase (EC 1.2.3.14) [Arabidopsis thaliana AAO3]: abscisic aldehyde + H2O + O2 = abscisate + H2O2
   note: natural substrates
   ids: KEGG R06957; MetaCyc 1.2.3.14-RXN; SABIO-RK 8453; BRENDA BR48576
- xanthoxin dehydrogenase (EC 1.1.1.288) [Arabidopsis thaliana ABA2]: xanthoxin + NAD+ = abscisic aldehyde + NADH + H+
   note: natural substrates
   ids: KEGG R06954; MetaCyc 1.1.1.288-RXN; SABIO-RK 9218; BRENDA BR48577
- no enzyme assigned; violaxanthin de-epoxidase (EC 1.23.5.1) [Arabidopsis thaliana VDE1]: violaxanthin + L-ascorbate = antheraxanthin + L-dehydroascorbate + H2O
   note: first step of two-step reaction (see R10055, R07178+R07179); Along with |FRAME: RXN-13193 "EC 1.14.13.90, zeaxanthin epoxidase"|, this enzyme forms part of the xanthophyll (or violaxanthin) cycle for controlling the concentration of |FRAME: CPD1F-130| in chloroplasts. It is activated by a low pH of the thylakoid lumen (produced by high light intensity). Zeaxanthin induces the dissipation of excitation energy in the chlorophyll of the light-harvesting protein complex of photosystem II. In higher plants the enzyme reacts with all-trans-diepoxides, such as |FRAME: CPD1F-133|, and all-trans-monoepoxides, but in the alga |FRAME: TAX-13608| only the diepoxides are good substrates.; natural substrates
   ids: KEGG R07178; MetaCyc RXN-7984; BRENDA BR48596
- violaxanthin de-epoxidase (EC 1.23.5.1) [Arabidopsis thaliana VDE1]; no enzyme assigned: antheraxanthin + L-ascorbate = zeaxanthin + L-dehydroascorbate + H2O
   note: second step of two-step reaction (see R10055, R07178+R07179); Along with |FRAME: RXN-13193 "EC 1.14.13.90, zeaxanthin epoxidase"|, this enzyme forms part of the xanthophyll (or violaxanthin) cycle for controlling the concentration of |FRAME: CPD1F-130| in chloroplasts. It is activated by a low pH of the thylakoid lumen (produced by high light intensity). Zeaxanthin induces the dissipation of excitation energy in the chlorophyll of the light-harvesting protein complex of photosystem II. In higher plants the enzyme reacts with all-trans-diepoxides, such as |FRAME: CPD1F-133|, and all-trans-monoepoxides, but in the alga |FRAME: TAX-13608| only the diepoxides are good substrates.; natural substrates
   ids: KEGG R07179; MetaCyc RXN-7985; BRENDA BR48597
- 2'-deoxymugineic-acid 2'-dioxygenase (EC 1.14.11.24): 2'-deoxymugineic acid + 2-oxoglutarate + O2 = mugineic acid + succinate + CO2
   note: natural substrates
   ids: KEGG R07185; MetaCyc 1.14.11.24-RXN; BRENDA BR48599
- mugineic-acid 3-dioxygenase (EC 1.14.11.25): mugineic acid + 2-oxoglutarate + O2 = 3-epihydroxymugineic acid + succinate + CO2
   note: natural substrates
   ids: KEGG R07186; MetaCyc RXN-7982; BRENDA BR48600
- mugineic-acid 3-dioxygenase (EC 1.14.11.25): 2'-deoxymugineic acid + 2-oxoglutarate + O2 = 3-epihydroxy-2'-deoxymugineic acid + succinate + CO2
   note: natural substrates
   ids: KEGG R07187; MetaCyc RXN-7983; BRENDA BR48601,BS375595
- zeaxanthin epoxidase (EC 1.14.15.21) [Arabidopsis thaliana ZEP]; no enzyme assigned: zeaxanthin + 2 reduced ferredoxin [iron-sulfur] cluster + 2 H+ + O2 = antheraxanthin + 2 oxidized ferredoxin [iron-sulfur] cluster + H2O
   note: zeaxanthin epoxidase   first step of two-step reaction (see R10070, R06946+R06947); A flavoprotein (FAD) that is active under conditions of low light. Along with |FRAME: RXN-13185 "EC 1.10.99.3, violaxanthin de-epoxidase"|, this enzyme forms part of the |FRAME: PWY-5945 "xanthophyll (or violaxanthin) cycle"|, which is involved in protecting the plant against damage by excess light. It will also epoxidize lutein in some higher-plant species.; natural substrates, generic, protein
   ids: KEGG R06946; MetaCyc RXN-7978; BRENDA BR48604
- no enzyme assigned; zeaxanthin epoxidase (EC 1.14.15.21) [Arabidopsis thaliana ZEP]: antheraxanthin + 2 reduced ferredoxin [iron-sulfur] cluster + 2 H+ + O2 = violaxanthin + 2 oxidized ferredoxin [iron-sulfur] cluster + H2O
   note: zeaxanthin epoxidase   second step of two-step reaction (see R10070, R06946+R06947); A flavoprotein (FAD) that is active under conditions of low light. Along with |FRAME: RXN-13185 "EC 1.10.99.3, violaxanthin de-epoxidase"|, this enzyme forms part of the |FRAME: PWY-5945 "xanthophyll (or violaxanthin) cycle"|, which is involved in protecting the plant against damage by excess light. It will also epoxidize lutein in some higher-plant species.; natural substrates, generic, protein
   ids: KEGG R06947; MetaCyc RXN-7979; BRENDA BR48605
- 3''-deamino-3''-oxonicotianamine reductase (EC 1.1.1.285): 2'-deoxymugineic acid + NADP+ = 3''-deamino-3''-oxonicotianamine + NADPH + H+
   note: natural substrates
   ids: KEGG R07142; MetaCyc 1.1.1.285-RXN; BRENDA BR48608
- 3''-deamino-3''-oxonicotianamine reductase (EC 1.1.1.285): 2'-deoxymugineic acid + NAD+ = 3''-deamino-3''-oxonicotianamine + NADH + H+
   note: natural substrates
   ids: KEGG R07141; MetaCyc 1.1.1.285-RXN_WOP; BRENDA BR48608_WOP
- coproporphyrinogen dehydrogenase (EC 1.3.98.3) [Escherichia coli K-12 hemN]: coproporphyrinogen III + 2 S-adenosyl-L-methionine = protoporphyrinogen IX + 2 CO2 + 2 L-methionine + 2 5'-deoxyadenosine
   note: natural substrates
   ids: KEGG R06895; MetaCyc HEMN-RXN; BRENDA BR48612
- aspartate transaminase (EC 2.6.1.1) [Homo sapiens GOT1L1, GOT1, GOT2; Mus musculus Got1l1, Got1, Got2; Saccharomyces cerevisiae S288C AAT2, AAT1; Escherichia coli K-12 aspC; Arabidopsis thaliana ASP1, ASP2, ASP3, ASP4, ASP5, PAT; Bacillus subtilis subsp. subtilis str. 168 aspB, yhdR]; aromatic-amino-acid transaminase (EC 2.6.1.57) [Saccharomyces cerevisiae S288C ARO8, ARO9; Escherichia coli K-12 tyrB]; aspartate-prephenate aminotransferase (EC 2.6.1.78) [Arabidopsis thaliana PAT]; glutamate-prephenate aminotransferase (EC 2.6.1.79) [Arabidopsis thaliana PAT]: L-arogenate + oxaloacetate = prephenate + L-aspartate
   note: natural substrates
   ids: KEGG R01731; MetaCyc PREPHENATE-ASP-TRANSAMINE-RXN; SABIO-RK 1841; BRENDA BR48629
- phosphonopyruvate decarboxylase (EC 4.1.1.82): 3-phosphonopyruvate = 2-phosphonoacetaldehyde + CO2
   note: natural substrates
   ids: KEGG R04053; MetaCyc 4.1.1.82-RXN; SABIO-RK 3786; BRENDA BR48645
- aliphatic aldoxime dehydratase (EC 4.8.1.2); phenylacetaldoxime dehydratase (EC 4.8.1.4); no enzyme assigned; phenylacetaldehyde oxime monooxygenase (EC 1.14.14.44): (Z)-phenylacetaldehyde oxime = phenylacetonitrile + H2O
   note: the second step of three-step reaction (see R11732, R10041+R07638+R11733); natural substrates
   ids: KEGG R07638; MetaCyc 4.99.1.7-RXN; SABIO-RK 6866; BRENDA BR48646
-  (EC SPONTANEOUS); chlorophyllide-a oxygenase (EC 1.14.13.122) [Arabidopsis thaliana CAO]: chlorophyllide a + O2 + NADPH + H+ = 71-hydroxychlorophyllide a + H2O + NADP+
   note: first step of two-step reaction (see R10080, R08203+R08204); |FRAME: CHLOROPHYLL-B "Chlorophyll b"| is required for the assembly of stable light-harvesting complexes (LHCs) in the chloroplast of green algae, cyanobacteria and plants|CITS: [10758481][15086960]|. Contains a mononuclear iron centre |CITS: [15086960]|. The enzyme catalyses two successive hydroxylations at the 7-methyl group of |FRAME: CHLOROPHYLLIDE-A|. The second step yields the aldehyde hydrate, which loses H2O spontaneously to form |FRAME: CPD-7014| |CITS: [10758481]|. |FRAME: CHLOROPHYLL-A "Chlorophyll a"| and protochlorophyllide a are not substrates |CITS: [10758481]|.; natural substrates
   ids: KEGG R08203; MetaCyc RXN-7676; BRENDA BR48662
- germacradienol synthase (EC 4.2.3.22): (2E,6E)-farnesyl diphosphate + H2O = (1E,4S,5E,7R)-germacra-1(10),5-dien-11-ol + diphosphate
   note: natural substrates
   ids: KEGG R07647; MetaCyc RXN-8648; SABIO-RK 12222; BRENDA BR48693
- amorpha-4,11-diene synthase (EC 4.2.3.24): (2E,6E)-farnesyl diphosphate = amorpha-4,11-diene + diphosphate
   note: natural substrates
   ids: KEGG R07630; MetaCyc RXN-8046; BRENDA BR48696
- S-linalool synthase (EC 4.2.3.25) [Arabidopsis thaliana TPS14]; (3S,6E)-nerolidol synthase (EC 4.2.3.48): geranyl diphosphate + H2O = (3S)-linalool + diphosphate
   note: natural substrates
   ids: KEGG R07631; MetaCyc 4.2.3.25-RXN; SABIO-RK 14621; BRENDA BR48697
- S-linalool synthase (EC 4.2.3.25) [Arabidopsis thaliana TPS14]; R-linalool synthase (EC 4.2.3.26); no enzyme assigned: geranyl diphosphate + H2O = (3R)-linalool + diphosphate
   note: natural substrates
   ids: KEGG R07632; MetaCyc 4.2.3.26-RXN; SABIO-RK 15499,15977; BRENDA BR48698,BS398886
- 5-(carboxyamino)imidazole ribonucleotide mutase (EC 5.4.99.18) [Escherichia coli K-12 purE; Bacillus subtilis subsp. subtilis str. 168 purE]: 5-carboxyamino-1-(5-phospho-D-ribosyl)imidazole = 5-amino-1-(5-phospho-D-ribosyl)imidazole-4-carboxylate
   note: The EC number 5.4.99.18 has been proposed for this reaction, but has not been approved yet.; natural substrates
   ids: KEGG R07405; MetaCyc RXN0-743; SABIO-RK 9083; BRENDA BR48707
- 5-(carboxyamino)imidazole ribonucleotide synthase (EC 6.3.4.18) [Escherichia coli K-12 purK; Bacillus subtilis subsp. subtilis str. 168 purK]: ATP + 5-amino-1-(5-phospho-D-ribosyl)imidazole + HCO3- + H+ = ADP + phosphate + 5-carboxyamino-1-(5-phospho-D-ribosyl)imidazole
   note: natural substrates
   ids: KEGG R07404; MetaCyc RXN0-742; SABIO-RK 8893; BRENDA BR48708
- LL-diaminopimelate aminotransferase (EC 2.6.1.83) [Arabidopsis thaliana DAP]: LL-2,6-diaminoheptanedioate + 2-oxoglutarate = (S)-2,3,4,5-tetrahydropyridine-2,6-dicarboxylate + L-glutamate + H2O
   note: natural substrates
   ids: KEGG R07613; MetaCyc RXN-7737; SABIO-RK 12290; BRENDA BR48748,BS424856
- acetylajmaline esterase (EC 3.1.1.80): 17-O-acetylnorajmaline + H2O = norajmaline + acetate
   note: natural substrates
   ids: KEGG R05880; MetaCyc RXN-8220; BRENDA BR48752
- indole-3-glycerol-phosphate lyase (EC 4.1.2.8) [Arabidopsis thaliana TRPA1, TSA1]; tryptophan synthase (EC 4.2.1.20) [Saccharomyces cerevisiae S288C TRP5; Escherichia coli K-12 trpA, trpB; Arabidopsis thaliana TSB2, TRPA1, TSA1, TSB1; Bacillus subtilis subsp. subtilis str. 168 trpA, trpB]: (1S,2R)-1-C-(indol-3-yl)glycerol 3-phosphate = indole + D-glyceraldehyde 3-phosphate
   note: a part of multi-step reaction (ec 4.2.1.20, see R02722, R02340+R00674); natural substrates
   ids: KEGG R02340; MetaCyc RXN0-2381; SABIO-RK 9527; BRENDA BR48765,BS368282,BS383209
- no enzyme assigned; isocitrate dehydrogenase (NADP+) (EC 1.1.1.42) [Homo sapiens IDH1, IDH2; Mus musculus Idh1, Idh2; Saccharomyces cerevisiae S288C IDP2, IDP3, IDP1; Escherichia coli K-12 icd; Arabidopsis thaliana CICDH, At5g14590, ICDH; Bacillus subtilis subsp. subtilis str. 168 icd]: oxalosuccinate = 2-oxoglutarate + CO2
   note: the second step of two-step reaction (see R00267, R01899+R00268)   following after R01899; In eukaryotes, isocitrate dehydrogenase exists in two forms: an NAD(+)-linked enzyme found only in mitochondria and displaying allosteric properties, and a non-allosteric, NADP(+)-linked enzyme that is found in both mitochondria and cytoplasm.  The enzyme from some species can also use NAD(+) but much more slowly.; natural substrates
   ids: KEGG R00268; MetaCyc RXN-8642; SABIO-RK 241; BRENDA BR48779
- chorismate lyase (EC 4.1.3.40) [Escherichia coli K-12 ubiC]: chorismate = 4-hydroxybenzoate + pyruvate
   note: UbiC; natural substrates
   ids: KEGG R01302; MetaCyc CHORPYRLY-RXN; SABIO-RK 1517; BRENDA BR48792
- (2Z,6E)-farnesyl diphosphate synthase (EC 2.5.1.68): geranyl diphosphate + isopentenyl diphosphate = diphosphate + (2Z,6E)-farnesyl diphosphate
   note: natural substrates
   ids: KEGG R08528; MetaCyc 2.5.1.68-RXN; BRENDA BR48805
- N-methyl nucleosidase (EC 3.2.2.25): 7-methylxanthosine + H2O = 7-methylxanthine + D-ribose
   note: natural substrates
   ids: KEGG R07918; MetaCyc RXN-7597; BRENDA BR48807
- isoprene synthase (EC 4.2.3.27): dimethylallyl diphosphate = isoprene + diphosphate
   note: natural substrates
   ids: KEGG R08199; MetaCyc 4.2.3.27-RXN; SABIO-RK 15631; BRENDA BR48809
- 7-methylxanthosine synthase (EC 2.1.1.158): S-adenosyl-L-methionine + xanthosine = S-adenosyl-L-homocysteine + 7-methylxanthosine
   note: natural substrates
   ids: KEGG R07917; MetaCyc RXN-7596; SABIO-RK 15254; BRENDA BR48812
- theobromine synthase (EC 2.1.1.159); caffeine synthase (EC 2.1.1.160): S-adenosyl-L-methionine + 7-methylxanthine = S-adenosyl-L-homocysteine + 3,7-dimethylxanthine + H+
   note: natural substrates
   ids: KEGG R07919; MetaCyc RXN-7598; SABIO-RK 14237; BRENDA BR48813
- caffeine synthase (EC 2.1.1.160): S-adenosyl-L-methionine + 3,7-dimethylxanthine = S-adenosyl-L-homocysteine + 1,3,7-trimethylxanthine
   note: natural substrates
   ids: KEGG R07920; MetaCyc RXN-7599; SABIO-RK 14238; BRENDA BR48814
- 3,4-dihydroxy-2-butanone-4-phosphate synthase (EC 4.1.99.12) [Saccharomyces cerevisiae S288C RIB3; Escherichia coli K-12 ribB; Arabidopsis thaliana RIBA1, RIBA2; Bacillus subtilis subsp. subtilis str. 168 ribBA]: D-ribulose 5-phosphate = formate + L-3,4-dihydroxybutan-2-one 4-phosphate
   note: natural substrates
   ids: KEGG R07281; MetaCyc DIOHBUTANONEPSYN-RXN; SABIO-RK 9052; BRENDA BR48836
- phosphinothricin acetyltransferase (EC 2.3.1.183) [Bacillus subtilis subsp. subtilis str. 168 ywnH]: acetyl-CoA + phosphinothricin = CoA + N-acetylphosphinothricin
   note: natural substrates
   ids: KEGG R08938; MetaCyc RXN-9382; SABIO-RK 14593; BRENDA BR48843
- red chlorophyll catabolite reductase (EC 1.3.7.12) [Arabidopsis thaliana RCCR]: primary fluorescent chlorophyll catabolite + 2 oxidized ferredoxin [iron-sulfur] cluster = red chlorophyll catabolite + 2 reduced ferredoxin [iron-sulfur] cluster + 2 H+
   note: natural substrates, generic, protein
   ids: KEGG R09032; MetaCyc RXN-7741; BRENDA BR48852
- pheophorbide a oxygenase (EC 1.14.15.17) [Arabidopsis thaliana PAO]: pheophorbide a + 2 reduced ferredoxin [iron-sulfur] cluster + 2 H+ + O2 = red chlorophyll catabolite + 2 oxidized ferredoxin [iron-sulfur] cluster
   note: two-step reaction (see R11227+R11228); natural substrates, generic, protein
   ids: KEGG R08921; MetaCyc RXN-7740; BRENDA BR48853
- pheophorbidase (EC 3.1.1.82): pheophorbide a + H2O = pyropheophorbide a + methanol + CO2
   note: two-step reaction (R08975+R08976); natural substrates
   ids: KEGG R08974; MetaCyc 3.1.1.82-RXN; BRENDA BR48854
- momilactone-A synthase (EC 1.1.1.295): 3beta-hydroxy-9beta-pimara-7,15-diene-19,6beta-olide + NADP+ = momilactone A + NADPH + H+
   note: NAD+ (more effective, see R08916); natural substrates
   ids: KEGG R08917; MetaCyc RXN-9290; BRENDA BR48879
- momilactone-A synthase (EC 1.1.1.295): 3beta-hydroxy-9beta-pimara-7,15-diene-19,6beta-olide + NAD+ = momilactone A + NADH + H+
   note: NADP+ (less effective, see R08917); natural substrates
   ids: KEGG R08916; MetaCyc RXN-9290_WOP; BRENDA BR48879_WOP
- aminodeoxychorismate synthase (EC 2.6.1.85) [Saccharomyces cerevisiae S288C ABZ1; Escherichia coli K-12 pabA, pabB; Arabidopsis thaliana ADCS; Bacillus subtilis subsp. subtilis str. 168 pabA, pabB]; 2-amino-4-deoxychorismate synthase (EC 2.6.1.86): (2S)-2-amino-4-deoxychorismate + L-glutamate = chorismate + L-glutamine
   note: natural substrates
   ids: KEGG R08956; MetaCyc RXN-9028; SABIO-RK 15416; BRENDA BR48884
- ent-cassa-12,15-diene synthase (EC 4.2.3.28): ent-copalyl diphosphate = ent-cassa-12,15-diene + diphosphate
   note: natural substrates
   ids: KEGG R09119; MetaCyc RXN-4881; BRENDA BR48888
- ent-kaurene synthase (EC 4.2.3.19) [Arabidopsis thaliana GA2]; ent-sandaracopimaradiene synthase (EC 4.2.3.29): ent-copalyl diphosphate = ent-sandaracopimara-8(14),15-diene + diphosphate
   note: natural substrates
   ids: KEGG R09120; MetaCyc RXN-4884; BRENDA BR48889
- ent-pimara-8(14),15-diene synthase (EC 4.2.3.30): ent-copalyl diphosphate = ent-pimara-8(14),15-diene + diphosphate
   note: natural substrates
   ids: KEGG R09121; MetaCyc RXN-7788; BRENDA BR48890
- levopimaradiene synthase (EC 4.2.3.32): (+)-copalyl diphosphate = abieta-8(14),12-diene + diphosphate
   note: natural substrates
   ids: KEGG R06302; MetaCyc RXN-8511; BRENDA BR48892
- stemar-13-ene synthase (EC 4.2.3.33): 9alpha-copalyl diphosphate = stemar-13-ene + diphosphate
   note: natural substrates
   ids: KEGG R09115; MetaCyc RXN-4882; BRENDA BR48893
- stemar-13-ene synthase (EC 4.2.3.33); stemod-13(17)-ene synthase (EC 4.2.3.34): 9alpha-copalyl diphosphate = stemod-13(17)-ene + diphosphate
   note: natural substrates
   ids: KEGG R09116; MetaCyc RXN-9291; BRENDA BR48894,BS444188
- syn-pimara-7,15-diene synthase (EC 4.2.3.35): 9alpha-copalyl diphosphate = 9beta-pimara-7,15-diene + diphosphate
   note: natural substrates
   ids: KEGG R09117; MetaCyc RXN-4883; BRENDA BR48895,BS444409
- limonene-1,2-diol dehydrogenase (EC 1.1.1.297): (1S,2S,4R)-menth-8-ene-1,2-diol + NAD+ = (1S,4R)-1-hydroxymenth-8-en-2-one + NADH + H+
   note: natural substrates
   ids: KEGG R06399; MetaCyc RXN-9949; BRENDA BR48900
- carvone reductase (EC 1.3.99.25): (+)-dihydrocarvone + acceptor = (-)-carvone + reduced acceptor
   note: natural substrates, generic
   ids: KEGG R06373; MetaCyc RXN-9403; BRENDA BR48902
- monocyclic monoterpene ketone monooxygenase (EC 1.14.13.105): (-)-menthone + NADPH + H+ + O2 = (4R,7S)-7-isopropyl-4-methyloxepan-2-one + NADP+ + H2O
   note: Baeyer-Villiger monooxygenase; natural substrates
   ids: KEGG R08925; MetaCyc RXN-9441; SABIO-RK 12386; BRENDA BR48904
- 2-succinyl-5-enolpyruvyl-6-hydroxy-3-cyclohexene-1-carboxylic-acid synthase (EC 2.2.1.9) [Escherichia coli K-12 menD; Arabidopsis thaliana PHYLLO; Bacillus subtilis subsp. subtilis str. 168 menD]: isochorismate + 2-oxoglutarate = 5-enolpyruvoyl-6-hydroxy-2-succinyl-cyclohex-3-ene-1-carboxylate + CO2
   note: natural substrates
   ids: KEGG R08165; MetaCyc 2.5.1.64-RXN; SABIO-RK 12389; BRENDA BR48908
- 2-succinyl-6-hydroxy-2,4-cyclohexadiene-1-carboxylate synthase (EC 4.2.99.20) [Escherichia coli K-12 menH; Arabidopsis thaliana PHYLLO; Bacillus subtilis subsp. subtilis str. 168 menH]: 5-enolpyruvoyl-6-hydroxy-2-succinylcyclohex-3-ene-1-carboxylate = (1R,6R)-6-hydroxy-2-succinylcyclohexa-2,4-diene-1-carboxylate + pyruvate
   note: SHCHC synthase; natural substrates
   ids: KEGG R08166; MetaCyc RXN-9310; SABIO-RK 16158; BRENDA BR48915
- tyrosine ammonia-lyase (EC 4.3.1.23); phenylalanine ammonia-lyase (EC 4.3.1.24) [Arabidopsis thaliana PAL1, PAL2, PAL3, PAL4]; phenylalanine/tyrosine ammonia-lyase (EC 4.3.1.25); tyrosine 2,3-aminomutase (EC 5.4.3.6): L-tyrosine = trans-p-hydroxycinnamate + NH3
   note: natural substrates
   ids: KEGG R00737; MetaCyc RXN-9697; SABIO-RK 1100; BRENDA BR48920
- (+)-pulegone reductase (EC 1.3.1.81): (-)-menthone + NADP+ = (+)-pulegone + NADPH + H+
   note: NADH cannot replace NADPH as reductant. The Delta(8,9)-double bond of (+)-cis-isopulegone and the Delta(1,2)-double bond of (+-)-piperitone are not substrates. The enzyme from peppermint (Mentha x piperita) converts (+)-pulegone into both (-)-menthone and (+)-isomenthone at a ratio of 70:30 for native enzyme but it does not catalyze the reverse reaction.; natural substrates
   ids: KEGG R06419; MetaCyc RXN-5163; BRENDA BR48922
- (+)-pulegone reductase (EC 1.3.1.81): (+)-isomenthone + NADP+ = (+)-pulegone + NADPH + H+
   note: natural substrates
   ids: KEGG R06420; MetaCyc RXN-5164; BRENDA BR48923
- (-)-isopiperitenone reductase (EC 1.3.1.82): (+)-cis-isopulegone + NADP+ = (-)-isopiperitenone + NADPH + H+
   note: natural substrates
   ids: KEGG R06417; MetaCyc RXN-5161; BRENDA BR48928
- germanicol synthase (EC 5.4.99.34) [Arabidopsis thaliana LUP1]; beta-amyrin synthase (EC 5.4.99.39) [Arabidopsis thaliana LUP1, LUP2, BAS]; alpha-amyrin synthase (EC 5.4.99.40) [Arabidopsis thaliana LUP2]; lupeol synthase (EC 5.4.99.41) [Arabidopsis thaliana LUP1, LUP2]: (3S)-2,3-epoxy-2,3-dihydrosqualene = beta-amyrin
   note: natural substrates
   ids: KEGG R06469; MetaCyc RXN-7570; BRENDA BR48944
- germanicol synthase (EC 5.4.99.34) [Arabidopsis thaliana LUP1]; alpha-amyrin synthase (EC 5.4.99.40) [Arabidopsis thaliana LUP2]; lupeol synthase (EC 5.4.99.41) [Arabidopsis thaliana LUP1, LUP2]: (3S)-2,3-epoxy-2,3-dihydrosqualene = lupeol
   note: natural substrates
   ids: KEGG R06466; MetaCyc RXN-111; BRENDA BR48947
- futalosine hydrolase (EC 3.2.2.26): futalosine + H2O = dehypoxanthine futalosine + hypoxanthine
   note: natural substrates
   ids: KEGG R08587; MetaCyc RXN-9780; BRENDA BR48967
- epi-isozizaene synthase (EC 4.2.3.37): (2E,6E)-farnesyl diphosphate = (+)-epi-isozizaene + diphosphate
   note: natural substrates
   ids: KEGG R07830; MetaCyc RXN-9349; BRENDA BR48983
- glycerate 2-kinase (EC 2.7.1.165) [Escherichia coli K-12 garK]: ATP + D-glycerate = ADP + 2-phospho-D-glycerate
   note: natural substrates
   ids: KEGG R08572; MetaCyc GKI-RXN; SABIO-RK 11393; BRENDA BR48991
- GDP-L-galactose/GDP-D-glucose: hexose 1-phosphate guanylyltransferase (EC 2.7.7.69) [Arabidopsis thaliana VTC2, VTC5]: GDP-beta-L-galactose + alpha-D-mannose 1-phosphate = beta-L-galactose 1-phosphate + GDP-alpha-D-mannose
   note: natural substrates
   ids: KEGG R07678; MetaCyc RXN4FS-12; BRENDA BR49007
-  (EC 4.2.1); methanogen homoaconitase (EC 4.2.1.114); homoaconitate hydratase (EC 4.2.1.36) [Saccharomyces cerevisiae S288C LYS4]; no enzyme assigned: (R)-2-hydroxybutane-1,2,4-tricarboxylate = (Z)-but-1-ene-1,2,4-tricarboxylate + H2O
   note: first step of two-step reaction (see R09720, R03444+R04371); natural substrates
   ids: KEGG R03444; MetaCyc RXN3O-1983; SABIO-RK 3238; BRENDA BR49014,BS1972
- alpha-bisabolene synthase (EC 4.2.3.38): (2E,6E)-farnesyl diphosphate = (E)-alpha-bisabolene + diphosphate
   note: natural substrates
   ids: KEGG R08370; MetaCyc RXN-8550; BRENDA BR49017
- epi-cedrol synthase (EC 4.2.3.39): (2E,6E)-farnesyl diphosphate + H2O = 8-epi-cedrol + diphosphate
   note: natural substrates
   ids: KEGG R09140; MetaCyc RXN-10004; BRENDA BR49018
- abieta-7,13-dien-18-al dehydrogenase (EC 1.2.1.74): abieta-7,13-dien-18-al + H2O + NAD+ = abieta-7,13-dien-18-oate + NADH + H+
   note: natural substrates
   ids: KEGG R06357; MetaCyc RXN-10624; BRENDA BR49042
- geranylgeranyl diphosphate reductase (EC 1.3.1.83) [Arabidopsis thaliana CHLP]: phytyl diphosphate + 3 NADP+ = geranylgeranyl diphosphate + 3 NADPH + 3 H+
   note: three-step reaction   see R08754+R08755+R08756; natural substrates
   ids: KEGG R02063; MetaCyc RXN-10625; BRENDA BR49043
- prenyl-diphosphatase (EC 3.1.7.1); geranylgeranyl diphosphate diphosphatase (EC 3.1.7.5): geranylgeranyl diphosphate + H2O = geranylgeraniol + diphosphate
   note: natural substrates
   ids: KEGG R08993; MetaCyc RXN-10627; BRENDA BR49047
- fusicocca-2,10(14)-diene synthase (EC 4.2.3.43): geranylgeranyl diphosphate = fusicocca-2,10(14)-diene + diphosphate
   note: natural substrates
   ids: KEGG R09123; MetaCyc RXN-10632; BRENDA BR49050
- isopimara-7,15-diene synthase (EC 4.2.3.44): (+)-copalyl diphosphate = isopimara-7,15-diene + diphosphate
   note: natural substrates
   ids: KEGG R09111; MetaCyc RXN-8514; BRENDA BR49051
- alpha-farnesene synthase (EC 4.2.3.46) [Arabidopsis thaliana TPS02, TPS03]: (2E,6E)-farnesyl diphosphate = (3E,6E)-alpha-farnesene + diphosphate
   note: natural substrates
   ids: KEGG R08696; MetaCyc RXN-8574; SABIO-RK 13255; BRENDA BR49095
- peptidyl-glutamate 4-carboxylase (EC 4.1.1.90) [Homo sapiens GGCX; Mus musculus Ggcx]: peptidyl-4-carboxyglutamate + 2,3-epoxyphylloquinone + H2O = peptidyl-glutamate + CO2 + O2 + phylloquinol
   note: natural substrates, protein
   ids: KEGG R05144; MetaCyc RXN-10683; BRENDA BR49124,BS427500
- 3-dehydroshikimate dehydratase (EC 4.2.1.118): 3-dehydro-shikimate = 3,4-dihydroxybenzoate + H2O
   note: natural substrates
   ids: KEGG R01627; MetaCyc DHSHIKIMATE-DEHYDRO-RXN; SABIO-RK 1768; BRENDA BR49127
- thebaine 6-O-demethylase (EC 1.14.11.31): thebaine + 2-oxoglutarate + O2 = neopinone + formaldehyde + succinate + CO2
   note: natural substrates
   ids: KEGG R05126; MetaCyc RXN-8147; SABIO-RK 16187; BRENDA BR49145
- codeine 3-O-demethylase (EC 1.14.11.32): codeine + 2-oxoglutarate + O2 = morphine + formaldehyde + succinate + CO2
   note: natural substrates
   ids: KEGG R09402; MetaCyc RXN-8152; SABIO-RK 16189; BRENDA BR49146
- 6,7-dimethyl-8-ribityllumazine synthase (EC 2.5.1.78) [Saccharomyces cerevisiae S288C RIB4; Escherichia coli K-12 ribE; Arabidopsis thaliana At2g44050; Bacillus subtilis subsp. subtilis str. 168 ribH]; riboflavin synthase (EC 2.5.1.9) [Saccharomyces cerevisiae S288C RIB5; Escherichia coli K-12 ribC; Bacillus subtilis subsp. subtilis str. 168 ribE]: 1-deoxy-L-glycero-tetrulose 4-phosphate + 5-amino-6-(D-ribitylamino)uracil = 6,7-dimethyl-8-(D-ribityl)lumazine + 2 H2O + phosphate
   note: natural substrates
   ids: KEGG R04457; MetaCyc LUMAZINESYN-RXN; SABIO-RK 7642,8561; BRENDA BR49183,BS411397,BS422660
- carboxylesterase (EC 3.1.1.1) [Homo sapiens CES1, CES2, CES3, CES5A, OVCA2; Mus musculus Ces1c, Ces1d, Ces1e, Ces1f, Ces1, Ces3a, Ces3b, Ces5a, Ovca2; Escherichia coli K-12 frsA; Arabidopsis thaliana CXE11, CXE12, CXE13, CXE16, CXE17, CXE18, CXE1, CXE20, CXE2, CXE3, CXE4, CXE5; Bacillus subtilis subsp. subtilis str. 168 est, nap, ybfK]; cholinesterase (EC 3.1.1.8) [Homo sapiens BCHE; Mus musculus Bche]; cocaine esterase (EC 3.1.1.84) [Homo sapiens CES2]: cocaine + H2O = ecgonine methyl ester + benzoate
   note: cocaine esterase; natural substrates
   ids: KEGG R06728; MetaCyc RXN-11192; BRENDA BR49194,BS402273
- beta-farnesene synthase (EC 4.2.3.47) [Arabidopsis thaliana BS]: (2E,6E)-farnesyl diphosphate = (E)-beta-farnesene + diphosphate
   note: natural substrates
   ids: KEGG R08695; MetaCyc RXN-8422; SABIO-RK 15498; BRENDA BR49217
- diacetyl reductase [(S)-acetoin forming] (EC 1.1.1.304); (R,R)-butanediol dehydrogenase (EC 1.1.1.4) [Homo sapiens SORD; Saccharomyces cerevisiae S288C BDH1; Bacillus subtilis subsp. subtilis str. 168 bdhA]; (S,S)-butanediol dehydrogenase (EC 1.1.1.76); meso-2,3-butandiol dehydrogenase (EC 1.1.1.B20): (S)-acetoin + NAD+ = diacetyl + NADH + H+
   note: natural substrates
   ids: KEGG R09078; MetaCyc RXN-11032; BRENDA BR49223
- L-serine-phosphatidylethanolamine phosphatidyltransferase (EC 2.7.8.29) [Homo sapiens PTDSS1, PTDSS2; Mus musculus Ptdss1, Ptdss2; Arabidopsis thaliana PSS1]: L-1-phosphatidylethanolamine + L-serine = L-1-phosphatidylserine + ethanolamine
   note: natural substrates, generic
   ids: KEGG R07376; MetaCyc RXN-1382; BRENDA BR49243
- (S)-2-hydroxypropylphosphonic acid epoxidase (EC 1.11.1.23): (S)-2-hydroxypropylphosphonate + H2O2 = (1R,2S)-1,2-epoxypropylphosphonate + 2 H2O
   note: natural substrates
   ids: KEGG R08863; MetaCyc RXN-9011; BRENDA BR49248
- 1,4-dihydroxy-2-naphthoyl-CoA hydrolase (EC 3.1.2.28) [Escherichia coli K-12 menI]: 1,4-dihydroxy-2-naphthoyl-CoA + H2O = 1,4-dihydroxy-2-naphthoate + CoA
   note: natural substrates
   ids: KEGG R07262; MetaCyc RXN-9311; BRENDA BR49261
- (+)-6a-hydroxymaackiain 3-O-methyltransferase (EC 2.1.1.270): S-adenosyl-L-methionine + (+)-6a-hydroxymaackiain = S-adenosyl-L-homocysteine + (+)-pisatin
   note: natural substrates
   ids: KEGG R07750; MetaCyc RXN-4002; SABIO-RK 14605; BRENDA BR49300
- 2-polyprenyl-6-hydroxyphenol methylase (EC 2.1.1.222) [Escherichia coli K-12 ubiG]: S-adenosyl-L-methionine + 3-(all-trans-polyprenyl)benzene-1,2-diol = S-adenosyl-L-homocysteine + 2-methoxy-6-(all-trans-polyprenyl)phenol
   note: general reaction (see R04988, n=5-9); natural substrates, generic, polymer
   ids: KEGG R08769; MetaCyc RXN-12160; BRENDA BR49306
- hexaprenyl diphosphate synthase [geranylgeranyl-diphosphate specific] (EC 2.5.1.82); trifunctional (all-E)-isoprenyl diphospate synthase (EC 2.5.1.B41): geranylgeranyl diphosphate + 2 isopentenyl diphosphate = 2 diphosphate + all-trans-hexaprenyl diphosphate
   note: 2-step reaction   see R07475+R05613; natural substrates
   ids: KEGG R09246; MetaCyc RXN-11485; BRENDA BR49312
- hexaprenyl diphosphate synthase [geranylgeranyl-diphosphate specific] (EC 2.5.1.82); hexaprenyl diphosphate synthase [(2E,6E)-farnesyl-diphosphate specific] (EC 2.5.1.83): (2E,6E)-farnesyl diphosphate + 3 isopentenyl diphosphate = 3 diphosphate + all-trans-hexaprenyl diphosphate
   note: 3-step reaction   see R02061+R07475+R05613; natural substrates
   ids: KEGG R09245; MetaCyc TRANS-PENTAPRENYLTRANSFERASE-RXN; BRENDA BR49313
- all-trans-nonaprenyl diphosphate synthase [geranyl-diphosphate specific] (EC 2.5.1.84); (2E,6E)-farnesyl-diphosphate all-trans-nonaprenyl diphosphate synthase (EC 2.5.1.B14): geranyl diphosphate + 7 isopentenyl diphosphate = 7 diphosphate + all-trans-nonaprenyl diphosphate
   note: 7-step reaction   see R02003+R02061+R07475+R05613+R05612+R05611+R07267; natural substrates
   ids: KEGG R09250; MetaCyc TRANS-OCTAPRENYLTRANSTRANSFERASE-RXN; BRENDA BR49314
- all-trans-nonaprenyl diphosphate synthase [geranyl-diphosphate specific] (EC 2.5.1.84); all-trans-nonaprenyl diphosphate synthase [geranylgeranyl-diphosphate specific] (EC 2.5.1.85) [Arabidopsis thaliana SPS1, SPS2, SPS3]; (2E,6E)-farnesyl-diphosphate all-trans-nonaprenyl diphosphate synthase (EC 2.5.1.B14): geranylgeranyl diphosphate + 5 isopentenyl diphosphate = 5 diphosphate + all-trans-nonaprenyl diphosphate
   note: 5-step reaction   see R07475+R05613+R05612+R05611+R07267; natural substrates
   ids: KEGG R09251; MetaCyc RXN-11486; BRENDA BR49315
- trans,polycis-decaprenyl diphosphate synthase (EC 2.5.1.86): (2Z,6E)-farnesyl diphosphate + 7 isopentenyl diphosphate = 7 diphosphate + trans,octacis-decaprenyl diphosphate
   note: 7-step reaction; natural substrates
   ids: KEGG R09244; MetaCyc RXN-11023; BRENDA BR49317
- ditrans,polycis-polyprenyl diphosphate synthase [(2E,6E)-farnesyl diphosphate specific] (EC 2.5.1.87) [Homo sapiens DHDDS, NUS1; Mus musculus Dhdds, Nus1; Saccharomyces cerevisiae S288C RER2, SRT1, NUS1; Arabidopsis thaliana DPS]; all-trans-decaprenyl-diphosphate synthase (EC 2.5.1.91) [Homo sapiens PDSS2, PDSS1; Mus musculus Pdss2, Pdss1]: (2E,6E)-farnesyl diphosphate + 7 isopentenyl diphosphate = 7 diphosphate + all-trans-decaprenyl diphosphate
   note: 7-step reaction   see R02061+R07475+R05613+R05612+R05611+R07267+R08747; natural substrates
   ids: KEGG R09249; MetaCyc RXN-21509,RXN-9106; BRENDA BR49323
- all-trans-octaprenyl-diphosphate synthase (EC 2.5.1.90) [Escherichia coli K-12 ispB]: (2E,6E)-farnesyl diphosphate + 5 isopentenyl diphosphate = 5 diphosphate + all-trans-octaprenyl diphosphate
   note: 5-step reaction   see R02061+R07475+R05613+R05612+R05611; natural substrates
   ids: KEGG R09248; MetaCyc RXN-8992; SABIO-RK 15823; BRENDA BR49324
- (R)-mandelonitrile lyase (EC 4.1.2.10) [Arabidopsis thaliana HNL, At1g73050]; aliphatic (R)-hydroxynitrile lyase (EC 4.1.2.46); (S)-hydroxynitrile lyase (EC 4.1.2.47): (2R)-2-hydroxy-2-methylbutanenitrile = cyanide + butan-2-one
   note: natural substrates
   ids: KEGG R09358; MetaCyc RXN-11733; BRENDA BR49335,BS1786,BS406962
- isochorismate lyase (EC 4.2.99.21); no enzyme assigned: isochorismate = salicylate + pyruvate
   note: natural substrates
   ids: KEGG R06602; MetaCyc RXN-1981; SABIO-RK 6177; BRENDA BR49395
- chlorophyllide a reductase (EC 1.3.7.15); ferredoxin:protochlorophyllide reductase (ATP-dependent) (EC 1.3.7.7): chlorophyllide a + oxidized ferredoxin + 2 ADP + 2 phosphate = protochlorophyllide a + reduced ferredoxin + 2 ATP + 2 H2O
   note: natural substrates, generic, protein
   ids: KEGG R06282; MetaCyc RXN-11902; BRENDA BR49410,BS436550
- gamma-humulene synthase (EC 4.2.3.56): (2E,6E)-farnesyl diphosphate = gamma-humulene + diphosphate
   note: natural substrates
   ids: KEGG R08540; MetaCyc RXN-8541; SABIO-RK 15508; BRENDA BR49427
- (-)-beta-caryophyllene synthase (EC 4.2.3.57) [Arabidopsis thaliana TPS21]; (+)-beta-caryophyllene synthase (EC 4.2.3.89): (2E,6E)-farnesyl diphosphate = (-)-beta-caryophyllene + diphosphate
   note: natural substrates
   ids: KEGG R08541; MetaCyc RXN-8414; BRENDA BR49428
- 7-methylxanthine demethylase (EC 1.14.13.128): 7-methylxanthine + O2 + NADPH + H+ = xanthine + NADP+ + H2O + formaldehyde
   note: natural substrates
   ids: KEGG R07966; MetaCyc RXN-11518; BRENDA BR49432
- 7-methylxanthine demethylase (EC 1.14.13.128): 7-methylxanthine + O2 + NADH + H+ = xanthine + NAD+ + H2O + formaldehyde
   note: natural substrates
   ids: KEGG R07965; MetaCyc RXN-11518_WOP; BRENDA BR49432_WOP
- beta-selinene cyclase (EC 4.2.3.66): (2E,6E)-farnesyl diphosphate = beta-selinene + diphosphate
   note: natural substrates
   ids: KEGG R08546; MetaCyc RXN-10685; BRENDA BR49548
-  (EC 1.14.13); beta-carotene 3-hydroxylase (EC 1.14.15.24) [Arabidopsis thaliana BETA-OHASE 1, BETA-OHASE 2]; no enzyme assigned;  (EC 1.14): beta-carotene + 2 reduced ferredoxin [iron-sulfur] cluster + H+ + O2 = beta-cryptoxanthin + 2 oxidized ferredoxin [iron-sulfur] cluster + H2O
   note: the first step of two-step reaction (see R09747, R07558+R07559); Requires ferredoxin and Fe(II). Also acts on other carotenoids with a β-end group. In some species canthaxanthin is the preferred substrate.  The enzyme catalyzes two successive reactions. The overall reaction is  |FRAME: RXN1F-152|; natural substrates, generic, protein
   ids: KEGG R07558; MetaCyc RXN-8025; BRENDA BR49602
- no enzyme assigned;  (EC 1.14);  (EC 1.14.13); beta-carotene 3-hydroxylase (EC 1.14.15.24) [Arabidopsis thaliana BETA-OHASE 1, BETA-OHASE 2]: beta-cryptoxanthin + 2 reduced ferredoxin [iron-sulfur] cluster + H+ + O2 = zeaxanthin + 2 oxidized ferredoxin [iron-sulfur] cluster + H2O
   note: the second step of two-step reaction (see R09747, R07558+R07559); Requires ferredoxin and Fe(II). Also acts on other carotenoids with a β-end group. In some species canthaxanthin is the preferred substrate.  The enzyme catalyzes two successive reactions. The overall reaction is  |FRAME: RXN1F-152|; natural substrates, generic, protein
   ids: KEGG R07559; MetaCyc RXN-8026; BRENDA BR49603
- abscisate beta-glucosyltransferase (EC 2.4.1.263): UDP-alpha-D-glucose + abscisate = UDP + beta-D-glucopyranosyl abscisate
   note: natural substrates
   ids: KEGG R07575; MetaCyc RXN-8155; BRENDA BR49616,BS417744
- tryptophanase (EC 4.1.99.1) [Escherichia coli K-12 tnaA]; tryptophan synthase (indole-salvaging) (EC 4.2.1.122); tryptophan synthase (EC 4.2.1.20) [Saccharomyces cerevisiae S288C TRP5; Escherichia coli K-12 trpA, trpB; Arabidopsis thaliana TSB2, TRPA1, TSA1, TSB1; Bacillus subtilis subsp. subtilis str. 168 trpA, trpB]: L-serine + indole = L-tryptophan + H2O
   note: multi-step reaction   intermediate (2-aminoacrylate Schiff base with PLP); natural substrates, multi-step reaction
   ids: KEGG R00674; MetaCyc RXN0-2382; SABIO-RK 1054; BRENDA BR49621
- tetrahymanol synthase (EC 4.2.1.123): tetrahymanol = squalene + H2O
   note: multi-step reaction; natural substrates, multi-step reaction
   ids: KEGG R02875; MetaCyc RXN-12337; BRENDA BR49622
- spheroidene monooxygenase (EC 1.14.15.9): spheroidene + reduced ferredoxin + O2 = spheroiden-2-one + oxidized ferredoxin + H2O
   note: natural substrates, generic, protein
   ids: KEGG R07537; MetaCyc RXN-10670; BRENDA BR49655,BS413612
- 1-hydroxycarotenoid 3,4-desaturase (EC 1.3.99.27); phytoene desaturase (3,4-didehydrolycopene-forming) (EC 1.3.99.30); 1-hydroxy-2-isopentenylcarotenoid 3,4-desaturase (EC 1.3.99.37): 1-hydroxy-1,2-dihydrolycopene + acceptor = 1-hydroxy-3,4-didehydro-1,2-dihydrolycopene + reduced acceptor
   note: natural substrates, generic
   ids: KEGG R07520; MetaCyc RXN-11647; BRENDA BR49672

Pathway: Biosynthesis of secondary metabolites (KEGG pathway; reactions matched in BKMS-react)